Schematic diagram illustrating the synergistic mechanism of the four mannose metabolism-related genes in BLCA
Transcriptome and single-cell RNA sequencing analysis with 101 machine learning combinations and experimental verification reveals the mechanism of action of mannose metabolism in bladder cancer. Anhong Li, et al. Front Immunol. 2026 Jan 28;17(NA). PMC12891155, F12

Schematic diagram illustrating the synergistic mechanism of the four mannose metabolism-related genes in BLCA. CALR regulated tumor antigenicity and the immune microenvironment via ER stress/UPR. TMTC1 catalyzed O-mannosylation of cadherins/integrins, weakening cell adhesion and promoting tumor invasion. SLMAP modulated calcium signaling and the STRIPAK–Hippo pathway, activating YAP/TAZ to enhance proliferation–migration coupling. PFKFB4 maintained NADPH levels and redox homeostasis through the glycolysis/PPP pathway, providing energy for tumor proliferation/invasion. Together, these four genes synergistically shaped an immunosuppressive TME, ultimately promoting malignant progression and poor prognosis in BLCA

Automatic matches of the figure's words to Homo sapiens gene names (unchecked): SLMAP, CAT, CALR, PFKFB4
